MNXR202487: reaction in the MetaNetX namespace

Reaction: sulfate (MNXM58) [side 1] + a dicarboxylate (MNXM735802) [side 2] = sulfate (MNXM58) [side 2] + a dicarboxylate (MNXM735802) [side 1]
Mass and charge balanced. Transport between compartments.

The same reaction in each source database:
- Rhea 76595: a dicarboxylate(in) + sulfate(out) = a dicarboxylate(out) + sulfate(in)
